Listeria monocytogenes 10403S: enzymatic reactions outside pathways, EC 2.2

Source: 10403s_RastCyc

Reactions:
- D-ribose 5-phosphate + 3-amino-3-deoxy-D-fructose 6-phosphate <=> 1-deoxy-1-imino-D-erythrose 4-phosphate + D-sedoheptulose 7-phosphate (EC 2.2.1; RXN-9583)
   enzyme: Transketolase, N-terminal section (EC 2.2.1.1), encoded by LMRG_00493
   enzyme: Transketolase (EC 2.2.1.1), encoded by LMRG_02205, LMRG_00033, LMRG_00755
   enzyme: Transketolase, C-terminal section (EC 2.2.1.1), encoded by LMRG_00494
